EC 1.13.11.1: catechol 1,2-dioxygenase

Reaction catalysed:
- catechol + O2 = cis,cis-muconate + 2 H(+)
Other names: catechase; pyrocatechase
Comments:
- Involved in the metabolism of nitro-aromatic compounds by a strain of Pseudomonas putida.
- Formerly EC 1.13.1.1 and EC 1.99.2.2.
Class: Oxidoreductases (EC 1.-.-.-) > Acting on single donors with incorporation of molecular oxygen (oxygenases). The oxygen incorporated need not be derived from O2 (EC 1.13.-.-) > With incorporation of two atoms of oxygen (EC 1.13.11.-)
Rhea reactions: catechol + O2 = cis,cis-muconate + 2 H(+) (RHEA:23852)
Cofactors recorded on its proteins: Fe(3+) (12)
Pathways recorded on its proteins:
- Aromatic compound metabolism; beta-ketoadipate pathway; 5-oxo-4,5-dihydro-2-furylacetate from catechol (10)
- Aromatic compound metabolism (1)

Swiss-Prot proteins (12 in 11 organisms):
- Acinetobacter baylyi (strain ATCC 33305 / BD413 / ADP1): catA (P07773)
- Acinetobacter calcoaceticus: P83715
- Acinetobacter guillouiae (Acinetobacter genomosp. 11): catA (Q43984)
- Acinetobacter lwoffii: catA1 (O33948), catA2 (O33950)
- Acinetobacter radioresistens: P81422
- Alcaligenes sp. (strain NyZ215): onpC (A7KS56)
- Aspergillus niger (strain ATCC MYA-4892 / CBS 513.88 / FGSC A1513): hqdA (A2QAP8)
- Candida albicans (strain SC5314 / ATCC MYA-2876) (Yeast): HQD2 (P86029)
- Pseudomonas sp. (strain EST1001): pheB (P31019)
- Rhodococcus jostii (strain RHA1): catA (C0HMM9)
- Rhodococcus opacus (Nocardia opaca): catA (P95607)
